# Lazucirnon hydrochloride (USAN)
KEGG drug D11742

Properties
* Formula: C27H34ClN5O3. 2HCl
* Exact mass: 583.1884
* Mol weight: 584.96

Efficacy
* Immunomodulator

Targets
* CCL11

Pathways of the targets
* Cytokine-cytokine receptor interaction (hsa04060)
* Chemokine signaling pathway (hsa04062)

Classification
* Target-based classification of drugs > Signaling molecules and receptors > Cytokines > Chemokines > CCL11

Comment
* Treatment of wet age-related macular degeneration, Parkinson's disease, Alzheimer's disease and/or eosinophilic disease
* Chemical structure group: DG03095

Cross-references
* CAS: 1372127-19-9
* PubChem: 405226608
